Increased, Non-genomic signaling
Key event 1191, AOP-Wiki

Level of organisation: Cellular
Cell type: epithelial cell
Component: process signaling (GO:0023052), action increased
Upstream events: Agonism, Estrogen receptor; Increased, Second Messenger Production
Downstream events: Increased, ER binding to T.F. to DNA (non-classical pathway); Altered, Gene Expression

Part of:
- Estrogen receptor activation leading to breast cancer (AOP 200, as key event)